# Spondyloocular syndrome
KEGG disease H01496
Category: Congenital malformation

Spondyloocular syndrome (SOS) is a rare autosomal recessive disorder due to mutations in the XYLT2 gene. XYLT2 encodes one of the xylosyltransferases involved in proteoglycan biosynthesis. The affected individuals were found to produce lower amount of chondroitin and heparan sulfate. Clinically, the major features include crystalline lens malformation, cataract, retinal detachment that result in loss of vision, facial dysmorphism, generalized osteoporosis, and immobile spine and platyspondyly.

[Genes]
- XYLT2 (xylosyltransferase 2)

[Pathways]
- Glycosaminoglycan biosynthesis - chondroitin sulfate / dermatan sulfate (hsa00532)
- Glycosaminoglycan biosynthesis - heparan sulfate / heparin (hsa00534)

[Networks]
- Glycosaminoglycan biosynthesis (nt06029)

[Classification]
- Human diseases in ICD-11 classification > 20 Developmental anomalies > Multiple developmental anomalies or syndromes > LD24  Syndromes with skeletal anomalies as a major feature
- Pathway-based classification of diseases > Glycan/glycoprotein metabolism > nt06029  Glycosaminoglycan biosynthesis

[Cross-references]
- ICD-11: LD24.KY
- MeSH: C565285
- OMIM: 605822

[References]
- Rudolph G et al. Spondylo-ocular syndrome: a new entity with crystalline lens malformation, cataract, retinal detachment, osteoporosis, and platyspondyly. Am J Ophthalmol 135:681-7 (2003) doi:10.1016/S0002-9394(02)02155-4
- Taylan F et al. Spondyloocular Syndrome: Novel Mutations in XYLT2 Gene and Expansion of the Phenotypic Spectrum. J Bone Miner Res 31:1577-85 (2016) doi:10.1002/jbmr.2834
- Munns CF et al. Homozygosity for frameshift mutations in XYLT2 result in a spondylo-ocular syndrome with bone fragility, cataracts, and hearing defects. Am J Hum Genet 96:971-8 (2015) doi:10.1016/j.ajhg.2015.04.017
